MNXR204885: reaction in the MetaNetX namespace

Reaction: beta-D-glucose 6-phosphate (MNXM1105856) = keto-D-fructose 6-phosphate (MNXM89629)
Mass and charge balanced.

The same reaction in each source database:
- VMH G6PI3: beta-D-glucose 6-phosphate => D-Fructose 6-phosphate
- VMH HMR_7749: Beta-D-Glucose-6-Phosphate => D-Fructose 6-phosphate
